Candidate Homo sapiens genes, from OCR of the figure and alias matching: CXCR3, EGFR, MYD88, APC

Caption: Gliadin peptides pass through the epithelial barrier paracellularly or transcellularly. In the transcellular pathway, the gliadin peptides bind to the secretory IgA at the apical membrane of intestine. Then transferrin receptor CD71 facilitates the delivery of the gliadin peptides to the lamina propria. In the paracellular pathway, the gliadin peptides bind to CXCR3. At the same time, zonulin is released and subsequent transactivation of EGFR by PAR2 leads to disorganization of the tight junction and entrance of gliadin peptides to the lamina propria.APC, antigen presenting cells; CXCR3, chemokine CXC motif receptor 3; EGFR, epidermal growth factor receptor; HLA, human leukocyte antigen; IgA, immunoglobulin A; IFN-γ, interferon-γ; MYD88, myeloid differentiation factor 88; PAR2, protease activated receptor 2; TCR, T-cell receptor; TG2, transglutaminase 2; TJ, tight junction; TNF-α, tumour necrosis factor-α.
Paper: The potential utility of tight junction regulation in celiac disease: focus on larazotide acetate. Shahryar Khaleghi, et al. Therap Adv Gastroenterol. 2016 Jan;9(1):37-49. PMC4699279, F1
Pathway figure: Gliadin peptides pass through the epithelial barrier paracellularly or transcellularly
